Atropine
organism not stated, Comparative Toxicogenomics Database, MeSH D001285

Interactions in context:
- Atropine inhibits the reaction [Organophosphorus Compounds results in decreased activity of ACHE protein] (PMID 16293236)
- Atropine inhibits the reaction [Carbachol results in increased activity of AKT1 protein] (PMID 16439036)
- Atropine binds to and results in decreased activity of CHRM1 protein (PMID 17613726)
- Atropine binds to and results in decreased activity of CHRM2 protein (PMID 17613726)
- Atropine binds to and results in decreased activity of CHRM3 protein (PMID 17613726)
- Atropine binds to and results in decreased activity of CHRM4 protein (PMID 17613726)
- Atropine binds to and results in decreased activity of CHRM5 protein (PMID 17613726)

Effects on cell and tissue processes:
- Atropine inhibits the reaction [Carbachol results in decreased apoptotic process], in Oligodendroglia (PMID 16439036)
